Organism: Escherichia coli K-12 MG1655
EC: 2.7.1.45
General function: Involved in phosphotransferase activity, alcohol group as acceptor
Specific function: ATP + 2-dehydro-3-deoxy-D-gluconate = ADP + 6- phospho-2-dehydro-3-deoxy-D-gluconate

Pathways
hexuronide and hexuronate degradation (PW000834); Metabolic pathways (eco01100); Microbial metabolism in diverse environments (ec01120); Pentose and glucuronate interconversions (ec00040); Pentose phosphate pathway (ec00030)

Metabolites
2-Keto-3-deoxy-6-phosphogluconic acid; 2-Keto-3-deoxy-D-gluconic acid; Adenosine triphosphate; ADP; Hydrogen ion

References
PMID 9278503, PMID 16738553, PMID 8041620

Protein: 2-dehydro-3-deoxygluconokinase (kdgK, b3526, UniProt P37647); also called 2-keto-3-deoxygluconokinase, 3-deoxy-2-oxo-D-gluconate kinase, KDG kinase